MNXR182150: zeta-carotene desaturase

Reaction: phylloquinone (MNXM1364296) + 9,9'-di-cis-zeta-carotene (MNXM2796) = phylloquinol (MNXM1364297) + 7,9,9'-tri-cis-neurosporene (MNXM1370533)
Mass and charge balanced.

The same reaction in each source database:
- ModelSEED rxn37053 (zeta-carotene desaturase; 9,9'-dicis-zeta-carotene desaturase; 9,9'-dicis-zeta-corotene:quinone oxidoreductase; RXN-11356.c.metaexp.2-METHYL-3-PHYTYL-14-NAPHTHOQUINONE_CPD-12831; ZDS): Vitamin K1 + 9,9'-Di-cis-zeta-carotene = Phytonadiol + 7,9,9'-tricis-Neurosporene
